Organism: Homo sapiens
Source: CollecTRI2
Regulator class: DNA-binding transcription factor
Content: signed links from curated resources and from text mining of abstracts (ExTRI2); counts in brackets are statements of an increase or a decrease

Activated targets (50):
- ACTN4 (actinin alpha 4): ExTRI2; PMID 24738865
- AKT1 (AKT serine/threonine kinase 1): ExTRI2 (4 up, 1 down); PMID 23538444, 38033740, 37038247, 37153740, 26101705
- CD151 (CD151 molecule (Raph blood group)): ExTRI2 (2 up, 0 down); PMID 27558487
- CDC42 (cell division cycle 42): ExTRI2 (3 up, 0 down); PMID 11817894, 24738865
- CDH2 (cadherin 2): ExTRI2 (2 up, 0 down); PMID 31407237, 29234153
- CFL1 (cofilin 1): ExTRI2; PMID 24738865
- CNTN2 (contactin 2): ExTRI2; PMID 10704383
- CTNNB1 (catenin beta 1): ExTRI2; PMID 32251100
- CTSB (cathepsin B): ExTRI2 (2 up, 0 down); PMID 23195957
- CXCL8 (C-X-C motif chemokine ligand 8): ExTRI2; PMID 24442237
- DCC (DCC netrin 1 receptor): ExTRI2 (7 up, 1 down); PMID 16181408, 15494733, 12149262, 18616430, 24560577, 26710849, 18253061, 10958786 and 2 more
- EGR1 (early growth response 1): ExTRI2; PMID 33504783
- FASTK (Fas activated serine/threonine kinase): ExTRI2; PMID 33925862
- FYN (FYN proto-oncogene, Src family tyrosine kinase): ExTRI2; PMID 15494732
- GLI1 (GLI family zinc finger 1): ExTRI2; PMID 29137400
- GNRH1 (gonadotropin releasing hormone 1): ExTRI2; PMID 23056554
- HSPB2 (heat shock protein family B (small) member 2): ExTRI2 (2 up, 0 down); PMID 23538444
- IL10 (interleukin 10): ExTRI2; PMID 24442237
- IL13 (interleukin 13): ExTRI2; PMID 33282228
- IL4 (interleukin 4): ExTRI2; PMID 33282228
- MAPK1 (mitogen-activated protein kinase 1): ExTRI2 (2 up, 0 down); PMID 37153740, 15811950
- MAPK8 (mitogen-activated protein kinase 8): ExTRI2 (5 up, 0 down); PMID 23223444
- MMP12 (matrix metallopeptidase 12): ExTRI2; PMID 24738865
- MMP2 (matrix metallopeptidase 2): ExTRI2; PMID 36222969
- MMP3 (matrix metallopeptidase 3): ExTRI2 (2 up, 0 down); PMID 30479344
- MMP9 (matrix metallopeptidase 9): ExTRI2; PMID 36222969
- MTOR (mechanistic target of rapamycin kinase): ExTRI2 (2 up, 1 down); PMID 37153740, 38033740, 35981361
- MYH6 (myosin heavy chain 6): ExTRI2; PMID 33925862
- NEO1 (neogenin 1): ExTRI2 (4 up, 1 down); PMID 36831381, 36297056, 35704698, 31289590, 33504783, 18253061, 19570425, 33740419 and 1 more
- NFE2L2 (NFE2 like bZIP transcription factor 2): ExTRI2; PMID 33206363
- NOS3 (nitric oxide synthase 3): ExTRI2; PMID 25924621
- PFN1 (profilin 1): ExTRI2; PMID 24738865
- PGF (placental growth factor): ExTRI2; PMID 36222969
- PLCG1 (phospholipase C gamma 1): ExTRI2; PMID 31061203
- PMCH (pro-melanin concentrating hormone): ExTRI2; PMID 35680104
- POMC (proopiomelanocortin): ExTRI2; PMID 35680104
- POTEF (POTE ankyrin domain family member F): ExTRI2; PMID 28386060
- PTK2 (protein tyrosine kinase 2): ExTRI2 (3 up, 0 down); PMID 15494733, 15494732, 37038247
- PTK2B (protein tyrosine kinase 2 beta): ExTRI2; PMID 37038247
- RAC1 (Rac family small GTPase 1): ExTRI2 (5 up, 2 down); PMID 24738865, 11817894, 22231519, 12149262, 31383250, 26323693, 26787017
- RAPGEF3 (Rap guanine nucleotide exchange factor 3): ExTRI2; PMID 20007468
- ROBO3 (roundabout guidance receptor 3): ExTRI2; PMID 25433640
- SALL4 (spalt like transcription factor 4): ExTRI2; PMID 36587397
- SLC9A1 (solute carrier family 9 member A1): ExTRI2; PMID 32144636
- SRC (SRC proto-oncogene, non-receptor tyrosine kinase): ExTRI2; PMID 15494732
- TPT1 (tumor protein, translationally-controlled 1): ExTRI2; PMID 30459552
- TRIO (trio Rho guanine nucleotide exchange factor): ExTRI2; PMID 30177526
- UNC5C (unc-5 netrin receptor C): ExTRI2; PMID 31789389
- VEGFA (vascular endothelial growth factor A): ExTRI2 (6 up, 1 down); PMID 36222969, 35981361, 27558487, 28250059
- YAP1 (Yes1 associated transcriptional regulator): ExTRI2 (4 up, 1 down); PMID 29305865, 26039999, 29506865, 27815019, 32929029

Repressed targets (29):
- PTGS2 (prostaglandin-endoperoxide synthase 2): ExTRI2; PMID 33282228
- NANOG (Nanog homeobox): ExTRI2; PMID 19223540
- LMO4 (LIM domain only 4): ExTRI2; PMID 30770380
- DLX5 (distal-less homeobox 5): ExTRI2; PMID 30770380
- ICAM1 (intercellular adhesion molecule 1): ExTRI2; PMID 30290313
- CCL2 (C-C motif chemokine ligand 2): ExTRI2; PMID 30290313
- CDH1 (cadherin 1): ExTRI2; PMID 29234153
- ITGB4 (integrin subunit beta 4): ExTRI2; PMID 27034160
- HSF1 (heat shock transcription factor 1): ExTRI2 (1 up, 1 down); PMID 23538444
- UNC5B (unc-5 netrin receptor B): ExTRI2 (1 up, 4 down); PMID 32141538, 32404521, 15818407, 36831381, 29158083, 26840727, 19570425, 33282228 and 2 more
- POU5F1 (POU class 5 homeobox 1): ExTRI2; PMID 19223540
- CASP3 (caspase 3): ExTRI2 (0 up, 3 down); PMID 32251100, 21212933, 29328435
- TLR4 (toll like receptor 4): ExTRI2; PMID 30290313
- NOX4 (NADPH oxidase 4): ExTRI2; PMID 31012327
- GSK3B (glycogen synthase kinase 3 beta): ExTRI2 (2 up, 1 down); PMID 32251100, 23538444
- MST1 (macrophage stimulating 1): ExTRI2 (0 up, 2 down); PMID 32929029
- RHOA (ras homolog family member A): ExTRI2 (7 up, 3 down); PMID 20367748, 26787017, 18653556, 23195957
- NFKBIA (NFKB inhibitor alpha): ExTRI2; PMID 30290313
- CASP9 (caspase 9): ExTRI2; PMID 32251100
- IL1B (interleukin 1 beta): ExTRI2; PMID 30290313
- FN1 (fibronectin 1): ExTRI2 (1 up, 1 down); PMID 19967060, 35704698
- BCL2 (BCL2 apoptosis regulator): ExTRI2; PMID 23538444
- VCAM1 (vascular cell adhesion molecule 1): ExTRI2; PMID 30290313
- DAPK1 (death associated protein kinase 1): ExTRI2; PMID 27378792
- SELE (selectin E): ExTRI2; PMID 30290313
- TNF (tumor necrosis factor): ExTRI2 (1 up, 1 down); PMID 32251100, 33206363
- POPDC1 (popeye domain cAMP effector 1): ExTRI2 (0 up, 3 down); PMID 26101705
- IL6 (interleukin 6): ExTRI2 (0 up, 2 down); PMID 30290313, 33282228
- BAX (BCL2 associated X, apoptosis regulator): ExTRI2; PMID 23538444

Targets with no sign in the literature, given a positive sign by the database's default rules (10):
- CAMK2G (calcium/calmodulin dependent protein kinase II gamma): ExTRI2; PMID 16014732
- CCND1 (cyclin D1): ExTRI2; PMID 37446017
- ITGB1 (integrin subunit beta 1): ExTRI2; PMID 31012327
- KDR (kinase insert domain receptor): ExTRI2; PMID 29257331
- KRT19 (keratin 19): ExTRI2; PMID 31012327
- MYC (MYC proto-oncogene, bHLH transcription factor): ExTRI2; PMID 37446017
- OPRK1 (opioid receptor kappa 1): ExTRI2; PMID 16988045
- TOX4 (TOX high mobility group box family member 4): ExTRI2; PMID 29257331
- UNC5D (unc-5 netrin receptor D): ExTRI2; PMID 18402767
- ZG16B (zymogen granule protein 16B): ExTRI2; PMID 29257331

Regulator: NTN1 (netrin 1)
